# SPS2, solanesyl diphosphate synthase 2 (Arabidopsis thaliana)

Lipid-related gene in the LIPID MAPS Proteome Database (LMP011290). Gene ID 838275. UniProt Q76FS5.

Synonyms: F20D23.25; F20D23_25; solanesyl diphosphate synthase 2; SPS2
Alternate names: solanesyl diphosphate synthase 2
EC Number: 2.5.1.85
Summary: Encodes a protein with solanesyl diphosphate synthase activity.
Biophysicochemical Properties: Kinetic parameters: KM=6.89 uM for farnesyl diphosphate (in the presence of 500 uM of isopentenyl diphosphate) {ECO:0000269 PubMed:15784989}; KM=0.843 uM for geranylgeranyl diphosphate (in the presence of 100 uM of isopentenyl diphosphate) {ECO:0000269 PubMed:15784989}; KM=182 uM for isopentenyl diphosphate (in the presence of 20 uM of farnesyl diphosphate) {ECO:0000269 PubMed:15784989}; KM=28.9 uM for isopentenyl diphosphate (in the presence of 4 uM of geranylgeranyl diphosphate) {ECO:0000269 PubMed:15784989}; Note=kcat is 3.77 sec(-1) with farnesyl diphosphate as substrate (in the presence of 500 uM of isopentenyl diphosphate). kcat is 2.33 sec(-1) with geranylgeranyl diphosphate as substrate (in the presence of 100 uM of isopentenyl diphosphate). kcat is 2.83 sec(-1) with isopentenyl diphosphate as substrate (in the presence of 20 uM of farnesyl diphosphate). kcat is 1.72 sec(-1) with isopentenyl diphosphate as substrate (in the presence of 4 uM of geranylgeranyl diphosphate).; pH dependence: Optimum pH is 8.0. {ECO:0000269 PubMed:15784989};
Catalytic Activity: Geranylgeranyl diphosphate + 5 isopentenyl diphosphate = 5 diphosphate + all-trans-nonaprenyl diphosphate. {ECO:0000269 PubMed:15784989}.
Cofactor: Name=Mg(2+); Xref=ChEBI:CHEBI:18420; Evidence={ECO:0000250}; Note=Binds 3 Mg(2+) ions per subunit. {ECO:0000250};
Function: Involved in providing solanesyl diphosphate for plastoquinone-9 formation. Prefers geranylgeranyl diphosphate to farnesyl diphosphate as substrate. No activity with geranyl diphosphate or dimethylallyl diphosphate as substrate. {ECO:0000269 PubMed:15653808, ECO:0000269 PubMed:15784989}.
Similarity: Belongs to the FPP/GGPP synthase family. {ECO:0000305}.
Subcellular Location: Plastid, chloroplast {ECO:0000269 PubMed:15653808, ECO:0000269 PubMed:15784989}.
Subunit: Homodimer. {ECO:0000250}.
Tissue Specificity: Higher expression in leaves than in roots. {ECO:0000269 PubMed:15784989}.
KEGG pathways: Biosynthesis of secondary metabolites; Terpenoid backbone biosynthesis
BioCyc pathways: heptaprenyl diphosphate biosynthesis
GO function: all-trans-nonaprenyl-diphosphate synthase (geranylgeranyl-diphosphate specific) activity (IEA); metal ion binding (IEA); trans-octaprenyltranstransferase activity (IGI)
GO process: isoprenoid biosynthetic process (IEA); photosynthesis (IEA); plastoquinone biosynthetic process (IMP)
GO component: chloroplast (IDA); chloroplast stroma (IDA); plastid (IDA)
Domains: Isoprenoid synthase domain; Polyprenyl synthetase; Polyprenyl synthetase-related; Solanesyl diphosphate synthase